MNXR200162: reaction in the MetaNetX namespace

Reaction: 31-O-demethyl-ascomycin (MNXM1559947) + 2 an oxidized ferredoxin [iron-sulfur] cluster (MNXM178) + 2 H2O (WATER) = 9-dehydro-31-O-demethyl-ascomycin (MNXM1559948) + 2 a reduced ferredoxin [iron-sulfur] cluster (MNXM169) + 2 H(+) (MNXM1) + O2 (MNXM735438)
Mass and charge balanced.
Compounds:
- 31-O-demethyl-ascomycin (MNXM1559947; metacycM:CPD-26181), C42H67NO12, charge 0, SMILES CC[C@@H]1/C=C(\C)C[C@H](C)C[C@H](OC)[C@H]2O[C@@](O)(C(=O)C(=O)N3CCCC[C@H]3C(=O)O[C@H](/C(C)=C/[C@@H]3CC[C@@H](O)[C@H](O)C3)[C@H](C)[C@@H](O)CC1=O)[C@H](C)C[C@@H]2OC
- an oxidized ferredoxin [iron-sulfur] cluster (MNXM178; metacycM:Oxidized-ferredoxins), Fe2S2*8, charge 2, SMILES [*][*][Fe+3]1([*][*])[S-2][Fe+3]([*][*])([*][*])[S-2]1
- H2O (WATER; mnx:WATER), H2O, charge 0, SMILES [H]O[H]
- 9-dehydro-31-O-demethyl-ascomycin (MNXM1559948; metacycM:CPD-26182), C42H69NO12, charge 0, SMILES CC[C@@H]1/C=C(\C)C[C@H](C)C[C@H](OC)[C@H]2O[C@@](O)(C(O)C(=O)N3CCCC[C@H]3C(=O)O[C@H](/C(C)=C/[C@@H]3CC[C@@H](O)[C@H](O)C3)[C@H](C)[C@@H](O)CC1=O)[C@H](C)C[C@@H]2OC
- a reduced ferredoxin [iron-sulfur] cluster (MNXM169; metacycM:Reduced-ferredoxins), Fe2S2*8, charge 1, SMILES [*][*][Fe+2]1([*][*])[S-2][Fe+3]([*][*])([*][*])[S-2]1
- H(+) (MNXM1; mnx:PROTON), H, charge 1, SMILES [H+]
- O2 (MNXM735438; chebi:15379), O2, charge 0, SMILES O=O

The same reaction in each source database:
- MetaCyc RXN-23619: 9-dehydro-31-O-demethyl-ascomycin + dioxygen + 2 a reduced ferredoxin [iron-sulfur] cluster + 2 H+ => 31-O-demethyl-ascomycin + 2 H2O + 2 an oxidized ferredoxin [iron-sulfur] cluster
